Ankrah2021 - Genome scale metabolic model of Drosophila gut microbe Acetobacter fabarum (BioModels MODEL2002040002): Vitamin B7 (biotin) metabolism
Organism: Acetobacter fabarum
2 reactions and 3 genes.

- ATP + Biotin + H+ -> Biotinyl 5 AMP + Diphosphate in the cytoplasm. BACCLi (EC 6.3.4.15), encoded by HK20_11215.
- ATP + Holo-[carboxylase] + Bicarbonate <-> ADP + Carboxybiotin-carboxyl-carrier protein + H+ + Phosphate in the cytoplasm. BTNCL (EC 6.3.4.14, 6.3.4.15), encoded by HK20_02515 and HK20_02520 and HK20_11215.